Target: Interleukin-23 receptor
Class: catalytic receptor
Family: IL-12 receptor family
Subunits: Interleukin-12 receptor, β1 subunit|Interleukin 23 receptor

Ligands:
Endogenous: IL-23 [IL12B|IL23A] (agonist; pEC50 9.6; human; PMID 34038748)
Approved drug: icotrokinra (inhibitor, inhibition, selective; pKd 11.7; human)
Approved drug: icotrokinra (inhibitor, inhibition, selective; pIC50 11.3; human)
IL-23 [IL12B|IL23A] (agonist; pKd 7.4; human; PMID 29287995)
IL-23 [IL12B|IL23A] (agonist; pKd 10.5; human; PMID 34038748)